Sodium
organism not stated, Comparative Toxicogenomics Database, MeSH D012964

Interactions in context:
- CFTR protein affects the transport of Sodium (PMID 22442149)
- HSD11B2 protein affects the abundance of Sodium (PMID 15199296)
- INS protein results in increased uptake of Sodium (PMID 1554362)
- Sodium deficiency inhibits the reaction [INS protein results in increased chemical synthesis of Glycogen] (PMID 1554362)
- NR3C2 protein affects the abundance of Sodium (PMID 15802372, 16061183)
- SLC9A1 protein affects the transport of Sodium (PMID 15681704)

Effects on cell and tissue processes:
- Sodium affects the reaction [NPPA protein results in increased renal sodium excretion], in Urine (PMID 9874809)
